Organism: Oceanospirillales/Alteromonadales
Source: RegPrecise 3
Regulator type: Transcription factor
Regulation mode: repressor
Genomes: Marinobacter aqueolei (7 genes); Oceanobacter sp. RED65 (5 genes); Oceanospirillum sp. MED92 (5 genes); Marinobacter sp. ELB17 (3 genes); Chromohalobacter salexigens DSM 3043 (5 genes); Reinekea sp. MED297 (6 genes); Hahella chejuensis KCTC 2396 (4 genes); Alcanivorax borkumensis SK2 (6 genes); Marinomonas sp. MWYL1 (4 genes)
Most common sites: ATTGTCGACAAT, ATTGTTAACAAA, ATTGTTAACAAT, ATTGTCAACAAT, ATTGTTGACAAT, GTTGTCGATAAC

Regulated gene orthologs, most conserved first:
- prpR (Propionate catabolism transcriptional regulator, GntR family): 9 of 9 genomes (Maqu_1667, RED65_03680, MED92_04442, MELB17_14501, Csal_2422, MED297_14280, HCH_02709, ABO_1434, Mmwyl1_0926)
- prpB (Methylisocitrate lyase (EC 4.1.3.30)): 9 of 9 genomes (Maqu_1666, RED65_03675, MED92_04447, MELB17_14496, Csal_2421, MED297_14285, HCH_02710, ABO_1433, Mmwyl1_0925)
- prpC (2-methylcitrate synthase (EC 2.3.3.5)): 9 of 9 genomes (Maqu_1665, RED65_03670, MED92_04452, MELB17_14491, Csal_2420, MED297_14290, HCH_02711, ABO_1432, Mmwyl1_0924)
- acnD (Aconitate hydratase, predicted 2-methylcitrate dehydratase FeS dependent (EC 4.2.1.79)): 5 of 9 genomes (Maqu_1664, RED65_03665, MED92_04457, MED297_14295, ABO_1431)
- prpD (2-methylcitrate dehydratase (EC 4.2.1.79)): 5 of 9 genomes (Maqu_1662, Csal_2419, HCH_02712, ABO_1429, Mmwyl1_0923)
- prpF (Aconitase accessory protein PrpF): 4 of 9 genomes (Maqu_1663, RED65_03660, MED297_14300, ABO_1430)
- prpE (Propionyl-CoA synthetase (EC 6.2.1.17)): 3 of 9 genomes (Maqu_1730, MED92_10499, MED297_04744)
- acnB (Aconitate hydratase 2 (EC 4.2.1.3) @ 2-methylisocitrate dehydratase (EC 4.2.1.99)): 1 of 9 genomes (Csal_2058)

Regulog: PrpR - Oceanospirillales/Alteromonadales
Biological process: Methylcitrate utilization
Effector: 2-methylcitrate
Regulator family: GntR/Others
